nicotine degradation II

Organism: Mus musculus
Source: MouseCyc (gene list; steps from MetaCyc)

Identifier: PWY66-201
Pathway class: Nicotine Degradation
Linked pathways: cotinine -> nicotine degradation V
Expected taxonomic range: Mammalia

Reaction steps:
1. (S)-nicotine + H2O => nornicotine + formaldehyde (RXN66-101)
2. nornicotine + H2O => norcotinine (RXN66-103)
3. norcotinine => 4-oxo-4-(3-pyridyl)-butanamide (RXN66-104)
4. 4-oxo-4-(3-pyridyl)-butanamide => 4-oxo-4-(3-pyridyl)-butanoate (RXN66-105)
5. (S)-nicotine + NADPH + dioxygen => 2'-hydroxynicotine + NADP+ + H2O (EC 1.14.14.1; RXN66-146)
6. 2'-hydroxynicotine => 4-(methylamino)-1-(3-pyridyl)-1-butanone (RXN66-147)
7. 4-(methylamino)-1-(3-pyridyl)-1-butanone => 4-oxo-4-(3-pyridyl)-butanoate (RXN66-148)
8. 4-oxo-4-(3-pyridyl)-butanoate => 4-hydroxy-4-(3-pyridyl)-butanoate (EC 1.1; RXN66-141)
   follows step 4
9. 4-hydroxy-4-(3-pyridyl)-butanoate => 4-(3-pyridyl)-3-butenoate (RXN66-142)
10. 4-(3-pyridyl)-3-butenoate => 4-(3-pyridyl)-butanoate (EC 1.1; RXN66-144)
11. 4-(3-pyridyl)-butanoate => 3-pyridylacetate (RXN66-145)
12. (S)-nicotine + NADPH => nicotine-Δ1'5'-iminium ion + NADP+ (EC 1.14.14.1; RXN66-61)
13. nicotine-Δ1'5'-iminium ion + dioxygen + H2O => cotinine + hydrogen peroxide (EC 1.2.3.1; RXN66-62)
14. (S)-nicotine + UDP-α-D-glucuronate => nicotine-Glucuronide + UDP (EC 2.4.1.17; RXN66-83)
15. (S)-nicotine + NADPH + dioxygen => trans-(S)-nicotine N1'-oxide + NADP+ + H2O (EC 1.14.13.8; RXN66-81)
16. (S)-nicotine + S-adenosyl-L-methionine => nicotine isomethonium ion + S-adenosyl-L-homocysteine (EC 2.1.1.49; RXN66-82)

Genes (56): Aox1, Inmt, Fmo4, Fmo3, Fmo2, Fmo1, Fmo5, Fmo6, Fmo9, Ugt1a7c, Ugt1a6a, Ugt1a1, Ugt2b5, Ugt2b35, Ugt2b1, Ugt1a9, Ugt3a1, Ugt3a2, Cyp3a41a, Cyp3a25, Cyp3a16, Cyp3a13, Cyp3a11, Cyp2s1, Cyp2e1, Cyp2b9, Cyp2b19, Cyp2b10, Cyp2a5, Cyp2a4, Cyp2a12, Cyp1a2, Cyp1a1, Cyp19a1, Cyp2d9, Cyp2d26, Cyp2d11, Cyp2d10, Cyp1b1, Cyp2c70, Cyp2c65, Cyp2c23, Cyp2c40, Cyp2c39, Cyp2c38, Cyp2c37, Cyp2c29, Cyp3a41b, Cyp2j6, Cyp2j5, Cyp4a12a, Cyp4b1, Cyp2u1, Cyp2c55, Cyp2c54, Cyp2c50
